MNXR205501: reaction in the MetaNetX namespace

Reaction: (2-trans,6-cis)-dodeca-2,6-dienoyl-CoA + FADH2 = (3Z,6Z)-dodecadienoyl-CoA + FAD
Not balanced or not checked.

The same reaction in each source database:
- VMH HMR_3288: 2 h + Flavin adenine dinucleotide oxidized + cis,cis-3,6-Dodecadienoyl-CoA => Flavin adenine dinucleotide reduced + trans,cis-Lauro-2,6-dienoyl-CoA
